TSSC4: innate immunity interactions
Curated in InnateDB. Organism: Homo sapiens.

- APP interacts with TSSC4 (physical association). protein array, PMID 21832049